Pathway figure: Microbiota modulation of myeloid cells in cancer therapy
Paper: Microbiota modulation of myeloid cells in cancer therapy. Romina S. Goldszmid, et al. Cancer Immunol Res. ;3(2):103-109. PMC4324508, F1
Possible Homo sapiens genes, matched automatically to the figure's text: ATR, RB1, BAX, FAS, TLR9, TNF, IFNG, TLR4, HMGB1

Caption: (A) The genotoxic effects of oxaliplatin comprise DNA damage, cell growth arrest and apoptosis. Oxaliplatin forms platinum (Pt)-DNA adducts, which in the presence of reactive oxygen species (ROS), induces DNA damage and activation of the DNA repair pathway genes (including ataxia telangiectasia and rad3-related [ATR] kinase, p53, BAX, FAS, RB1, CDKN1A) resulting in cell-cycle arrest and apoptosis (). In the absence of microbiota, myeloid cells fail to produce NADPH oxidase (NOX2)-dependent ROS following oxaliplatin treatment and minimal DNA damage is observed (). (B) The presence of gut commensal microbiota is required for tumor-associated myeloid cells to respond to intratumoral injection of the TLR9-agonist CpG-ODN with production of TNF and IL12 (which induces IFNγ production primarily from NK and T cells in the tumor microenvironment) and induction of tumor hemorrhagic necrosis (). Treatments with (C) cyclophosphamide (CTX) and (D) total body irradiation (TBI; used as part of the myeloablative conditioning regimen that augments the effectiveness of adoptive T-cell transfer therapy) induce mucosal damage, dysbiosis, and transmucosal bacterial translocation (, ). This altered exposure to intestinal bacteria increases the ability of tumor-associated myeloid cells to sustain CTL generation and/or expansion and antitumor cytotoxicity (). In CTX therapy, drug-induced immunogenic tumor-cell death releases danger signal HMGB1, which binds to pattern recognition receptor TLR4 activating inflammasome processing and production of IL1β, resulting in the induction of antitumor “pathogenic” Th17 (pTh17) cells and the downstream activation of memory Th1 cells and antitumor effector CTLs. In the absence of microbiota, induction of T effector and memory cells are not observed (). (E) Treatment of mice with LPS conditions the myeloid cells for response to CpG-ODN and adoptive T-cell transfer even in the absence of the microbiota (, ). Blue bolts signify conditioning effect on myeloid cells.
